Acetylcholine receptors (muscarinic)
Organism: Homo sapiens
Source: scConnect, family

Members (5):
- CHRM1, CHRM2, CHRM3, CHRM4, CHRM5